Reaction: GQ1b (homo sapiens) [side 1] = GQ1b (homo sapiens) [side 2]
Mass and charge balanced. Transport between compartments.

The same reaction in each source database:
- BiGG: GQ1b (homo sapiens) [model boundary] = GQ1b (homo sapiens) [extracellular]
- BiGG: GQ1b (homo sapiens) [extracellular] = GQ1b (homo sapiens) [cytosol]
- BiGG: GQ1b (homo sapiens) [Golgi] = GQ1b (homo sapiens) [cytosol]

Names: GQ1b (homo sapiens) exchange; Gq1b hs transport; Gq1b hs intracellular transport

Source identifiers: BiGG EX_gq1b_hs_e, BiGG GQ1Bte, BiGG GQ1Btg
MetaNetX MNXR100426
